Type: synthetic organic

Targets:
- DP1 receptor [PTGDR] (agonist, full agonist; pKd 7.9-9.5; human; PMID 9579725, 16604093)
- DP2 receptor [Ptgdr2] (agonist, full agonist; pKd 8.0; rat; PMID 12975488)
- DP2 receptor [PTGDR2] (agonist, full agonist; pKd 7.8-8.2; human; PMID 12975488, 16418339)

Ligand: [3H]PGD2